MNXR193579: 5alpha-pregnan-17alpha-ol-3,20-dione:NADP+ Delta4-oxidoreductase

Reaction: 5alpha-Pregnan-17alpha-ol-3,20-dione + NADP(+) = H(+) + 17alpha-hydroxyprogesterone + NADPH
Mass and charge balanced.
Compounds:
- 5alpha-Pregnan-17alpha-ol-3,20-dione (MNXM1132670; keggC:C22831), C21H32O3, charge 0, SMILES CC(=O)[C@@]1(O)CC[C@H]2[C@@H]3CC[C@H]4CC(=O)CC[C@]4(C)[C@H]3CC[C@@]21C
- NADP(+) (MNXM5; chebi:58349), C21H25N7O17P3, charge -3, SMILES NC(=O)C1=CC=C[N+]([C@@H]2O[C@H](COP(=O)([O-])OP(=O)([O-])OC[C@H]3O[C@@H](N4C=NC5=C4N=CN=C5N)[C@H](OP(=O)([O-])[O-])[C@@H]3O)[C@@H](O)[C@H]2O)=C1
- H(+) (MNXM1; mnx:PROTON), H, charge 1, SMILES [H+]
- 17alpha-hydroxyprogesterone (MNXM730450; chebi:17252), C21H30O3, charge 0, SMILES CC(=O)[C@@]1(O)CC[C@H]2[C@@H]3CCC4=CC(=O)CC[C@]4(C)[C@H]3CC[C@@]21C
- NADPH (MNXM738702; chebi:57783), C21H26N7O17P3, charge -4, SMILES NC(=O)C1=CN([C@@H]2O[C@H](COP(=O)([O-])OP(=O)([O-])OC[C@H]3O[C@@H](N4C=NC5=C4N=CN=C5N)[C@H](OP(=O)([O-])[O-])[C@@H]3O)[C@@H](O)[C@H]2O)C=CC1
EC numbers: 1.3.1.22 (3-oxo-5alpha-steroid 4-dehydrogenase (NADP(+)))

The same reaction in each source database:
- KEGG R13215 (5alpha-pregnan-17alpha-ol-3,20-dione:NADP+ Delta4-oxidoreductase): 5alpha-Pregnan-17alpha-ol-3,20-dione + NADP+ <=> 17alpha-Hydroxyprogesterone + NADPH + H+
- MetaCyc RXN-21973: 5alpha-pregnan-17alpha-3,20-dione-17-ol + NADP+ <= 17-alpha-hydroxyprogesterone + NADPH + H+
